Curated chemical-gene interactions, Comparative Toxicogenomics Database
Organism: Rattus norvegicus

The compound results in increased expression of protein:
- Bax, Cyp1a1, Hsd17b1, Lhb, Plcb2, Star (PMID 39032681)

The compound results in increased phosphorylation of protein:
- Mapk1, Mapk3 (PMID 39032681)

The compound results in increased expression of mRNA:
- Tas1r2, Tas1r3 (PMID 39032681)

The compound results in decreased expression of protein:
- Bcl2 (PMID 39032681)

Interactions in context:
- the compound promotes the reaction [Letrozole results in increased expression of BAX protein] (PMID 39032681)
- [Letrozole co-treated with the compound] results in decreased expression of BCL2 protein (PMID 39032681)
- the compound promotes the reaction [Letrozole results in increased cleavage of CASP3 protein] (PMID 39032681)
- the compound promotes the reaction [Letrozole results in increased expression of CYP1A1 protein] (PMID 39032681)
- the compound promotes the reaction [Letrozole results in increased expression of HSD17B1 protein] (PMID 39032681)
- the compound promotes the reaction [Letrozole results in increased expression of LHB protein] (PMID 39032681)
- the compound promotes the reaction [Letrozole results in increased phosphorylation of MAPK1 protein] (PMID 39032681)
- the compound promotes the reaction [Letrozole results in increased phosphorylation of MAPK3 protein] (PMID 39032681)
- [Letrozole co-treated with the compound] results in increased expression of PLCB2 protein (PMID 39032681)
- the compound promotes the reaction [Letrozole results in increased expression of STAR protein] (PMID 39032681)
- [Letrozole co-treated with the compound] results in increased expression of TAS1R2 mRNA (PMID 39032681)
- [Letrozole co-treated with the compound] results in increased expression of TAS1R3 mRNA (PMID 39032681)

Effects on cell and tissue processes:
- the compound affects amine metabolic process, in Feces (PMID 35588986)
- the compound affects amine metabolic process, in Plasma (PMID 35588986)
- [the compound affects amine metabolic process] which results in decreased abundance of Ornithine, in Feces (PMID 35588986)
- [the compound affects amine metabolic process] which results in decreased abundance of Ornithine, in Plasma (PMID 35588986)
- [the compound affects amine metabolic process] which results in decreased abundance of Phosphocreatine, in Plasma (PMID 35588986)
- [the compound affects amine metabolic process] which results in increased abundance of indole-3-lactic acid, in Plasma (PMID 35588986)
- the compound affects amino acid metabolic process, in Feces (PMID 35588986)
- the compound affects amino acid metabolic process, in Plasma (PMID 35588986)
- [the compound affects amino acid metabolic process] which affects the abundance of Methionine, in Plasma (PMID 35588986)
- [the compound affects amino acid metabolic process] which results in decreased abundance of 3-hydroxyisobutyric acid, in Plasma (PMID 35588986)
- [the compound affects amino acid metabolic process] which results in decreased abundance of Alanine, in Plasma (PMID 35588986)
- [the compound affects amino acid metabolic process] which results in decreased abundance of Asparagine, in Feces (PMID 35588986)
- [the compound affects amino acid metabolic process] which results in decreased abundance of Glutamic Acid, in Feces (PMID 35588986)
- [the compound affects amino acid metabolic process] which results in decreased abundance of Phenylalanine, in Plasma (PMID 35588986)
- [the compound affects amino acid metabolic process] which results in decreased abundance of Tyrosine, in Feces (PMID 35588986)
- [the compound affects amino acid metabolic process] which results in increased abundance of beta-Alanine, in Feces (PMID 35588986)
- the compound affects bile acid metabolic process, in Feces (PMID 35588986)
- the compound affects bile acid metabolic process, in Plasma (PMID 35588986)
- [the compound affects bile acid metabolic process] which results in decreased abundance of Chenodeoxycholic Acid, in Plasma (PMID 35588986)
- [the compound affects bile acid metabolic process] which results in decreased abundance of Cholic Acid, in Plasma (PMID 35588986)
- [the compound affects bile acid metabolic process] which results in decreased abundance of Glycochenodeoxycholic Acid, in Plasma (PMID 35588986)
- [the compound affects bile acid metabolic process] which results in decreased abundance of Lithocholic Acid, in Plasma (PMID 35588986)
- [the compound affects bile acid metabolic process] which results in decreased abundance of muricholic acid, in Plasma (PMID 35588986)
- [the compound affects bile acid metabolic process] which results in increased abundance of Deoxycholic Acid, in Feces (PMID 35588986)
- [the compound affects bile acid metabolic process] which results in increased abundance of Lithocholic Acid, in Feces (PMID 35588986)
- [the compound affects bile acid metabolic process] which results in increased abundance of muricholic acid, in Feces (PMID 35588986)
- [the compound affects bile acid metabolic process] which results in increased abundance of Taurocholic Acid, in Plasma (PMID 35588986)
- [the compound affects bile acid metabolic process] which results in increased abundance of Taurodeoxycholic Acid, in Plasma (PMID 35588986)
- [Letrozole co-treated with the compound] affects cAMP metabolic process, in Ovary (PMID 39032681)
- [[Letrozole co-treated with the compound] affects cAMP metabolic process] which results in increased abundance of Cyclic AMP, in Ovary (PMID 39032681)
- the compound affects cAMP metabolic process, in Ovary (PMID 39032681)
- [the compound affects cAMP metabolic process] which results in increased abundance of Cyclic AMP, in Ovary (PMID 39032681)
- the compound affects carbohydrate metabolic process, in Feces (PMID 35588986)
- the compound affects carbohydrate metabolic process, in Plasma (PMID 35588986)
- [the compound affects carbohydrate metabolic process] which results in decreased abundance of 1,5-anhydroglucitol metabolite, in Plasma (PMID 35588986)
- [the compound affects carbohydrate metabolic process] which results in decreased abundance of Fucose metabolite, in Feces (PMID 35588986)
- [the compound affects carbohydrate metabolic process] which results in increased abundance of Ribose metabolite, in Feces (PMID 35588986)
- [the compound affects carbohydrate metabolic process] which results in increased abundance of Xylitol metabolite, in Plasma (PMID 35588986)
- the compound affects estrogen metabolic process, in Serum (PMID 39032681)
- [the compound affects estrogen metabolic process] which results in increased abundance of Estrogens, in Serum (PMID 39032681)
- the compound promotes the reaction [[Letrozole affects estrogen metabolic process] which results in increased abundance of Estrogens], in Serum (PMID 39032681)
- the compound affects generation of precursor metabolites and energy, in Plasma (PMID 35588986)
- [the compound affects generation of precursor metabolites and energy] which results in decreased abundance of Lactic Acid, in Plasma (PMID 35588986)
- [the compound affects generation of precursor metabolites and energy] which results in decreased abundance of Pyruvic Acid, in Plasma (PMID 35588986)
- the compound affects hormone metabolic process, in Plasma (PMID 35588986)
- [the compound affects hormone metabolic process] which results in increased abundance of Histamine, in Plasma (PMID 35588986)
- the compound affects lipid metabolic process, in Feces (PMID 35588986)
- the compound affects lipid metabolic process, in Plasma (PMID 35588986)
- [the compound affects lipid metabolic process] which results in decreased abundance of eicosenoic acid, in Feces (PMID 35588986)
- [the compound affects lipid metabolic process] which results in decreased abundance of Fatty Acids, Unsaturated, in Feces (PMID 35588986)
- [the compound affects lipid metabolic process] which results in decreased abundance of Lysophosphatidylcholines, in Plasma (PMID 35588986)
- [the compound affects lipid metabolic process] which results in increased abundance of 2-hydroxyhexadecanoic acid, in Feces (PMID 35588986)
- [the compound affects lipid metabolic process] which results in increased abundance of azelaic acid, in Feces (PMID 35588986)
- [the compound affects lipid metabolic process] which results in increased abundance of Fatty Acids, Unsaturated, in Feces (PMID 35588986)
- [the compound affects lipid metabolic process] which results in increased abundance of Myristic Acid, in Feces (PMID 35588986)
- the compound affects metabolic process, in Feces (PMID 35588986)
- the compound affects metabolic process, in Plasma (PMID 35588986)
- [the compound affects metabolic process] which results in decreased abundance of campesterol, in Plasma (PMID 35588986)
- [the compound affects metabolic process] which results in decreased abundance of Ethanolamine, in Feces (PMID 35588986)
- [the compound affects metabolic process] which results in decreased abundance of gamma-sitosterol, in Plasma (PMID 35588986)
- [the compound affects metabolic process] which results in decreased abundance of hippuric acid, in Plasma (PMID 35588986)
- [the compound affects metabolic process] which results in decreased abundance of N-acetylserine, in Feces (PMID 35588986)
- [the compound affects metabolic process] which results in decreased abundance of N-epsilon-acetyllysine, in Feces (PMID 35588986)
- [the compound affects metabolic process] which results in decreased abundance of Niacinamide, in Feces (PMID 35588986)
- [the compound affects metabolic process] which results in decreased abundance of N-methylglutamate, in Feces (PMID 35588986)
- [the compound affects metabolic process] which results in decreased abundance of Phosphates, in Plasma (PMID 35588986)
- [the compound affects metabolic process] which results in increased abundance of 18-Hydroxydesoxycorticosterone, in Feces (PMID 35588986)
- [the compound affects metabolic process] which results in increased abundance of 1-Carboxyglutamic Acid, in Feces (PMID 35588986)
- [the compound affects metabolic process] which results in increased abundance of Ethanolamine, in Feces (PMID 35588986)
- [the compound affects metabolic process] which results in increased abundance of fucosterol, in Feces (PMID 35588986)
- [the compound affects metabolic process] which results in increased abundance of pipecolic acid, in Feces (PMID 35588986)
- [the compound affects metabolic process] which results in increased abundance of pregnenolone sulfate, in Feces (PMID 35588986)
- [the compound affects metabolic process] which results in increased abundance of resorcinol, in Feces (PMID 35588986)
- [the compound affects metabolic process] which results in increased abundance of safingol, in Feces (PMID 35588986)
- [the compound affects metabolic process] which results in increased abundance of Tocotrienols, in Feces (PMID 35588986)
- the compound affects neurotransmitter metabolic process, in Feces (PMID 35588986)
- [the compound affects neurotransmitter metabolic process] which results in increased abundance of Serotonin, in Feces (PMID 35588986)
- the compound affects nucleobase metabolic process, in Feces (PMID 35588986)
- the compound affects nucleobase metabolic process, in Plasma (PMID 35588986)
- [the compound affects nucleobase metabolic process] which results in decreased abundance of Uracil, in Plasma (PMID 35588986)
- [the compound affects nucleobase metabolic process] which results in increased abundance of Adenosine, in Feces (PMID 35588986)
- the compound affects ovulation cycle process, in Vagina (PMID 39032681)
- the compound promotes the reaction [Letrozole affects ovulation cycle process], in Vagina (PMID 39032681)
- the compound affects progesterone metabolic process, in Serum (PMID 39032681)
- [the compound affects progesterone metabolic process] which results in increased abundance of Progesterone, in Serum (PMID 39032681)
- the compound promotes the reaction [[Letrozole affects progesterone metabolic process] which results in increased abundance of Progesterone], in Serum (PMID 39032681)
- the compound affects testosterone biosynthetic process, in Serum (PMID 39032681)
- [the compound affects testosterone biosynthetic process] which results in increased abundance of Testosterone, in Serum (PMID 39032681)
- the compound promotes the reaction [[Letrozole affects testosterone biosynthetic process] which results in increased abundance of Testosterone], in Serum (PMID 39032681)

Compound: Saccharin (MeSH D012439)
